Reaction: dTDP (MNXM152) + 4 H(+) (MNXM1) + Megalomicin A (MNXM738838) = dTDP-L-megosamine (MNXM6262) + erythromycin C (MNXM732481)
Mass and charge balanced.
Compounds:
- dTDP (MNXM152; chebi:58369), C10H13N2O11P2, charge -3, SMILES CC1=CN([C@H]2C[C@H](O)[C@@H](COP(=O)([O-])OP(=O)([O-])[O-])O2)C(=O)NC1=O
- H(+) (MNXM1; mnx:PROTON), H, charge 1, SMILES [H+]
- Megalomicin A (MNXM738838; chebi:29624), C44H80N2O15, charge 0, SMILES CC[C@H]1OC(=O)[C@H](C)[C@@H](O[C@H]2C[C@@](C)(O)[C@@H](O)[C@H](C)O2)[C@H](C)[C@@H](O[C@@H]2O[C@H](C)C[C@H](N(C)C)[C@H]2O)[C@](C)(O[C@H]2C[C@@H](N(C)C)[C@@H](O)[C@H](C)O2)C[C@@H](C)C(=O)[C@H](C)[C@@H](O)[C@]1(C)O
- dTDP-L-megosamine (MNXM6262; chebi:29730), C18H31N3O13P2, charge 0, SMILES CC1=CN([C@H]2C[C@H](O)[C@@H](COP(=O)(O)OP(=O)(O)O[C@@H]3C[C@@H](N(C)C)[C@@H](O)[C@H](C)O3)O2)C(=O)NC1=O
- erythromycin C (MNXM732481; chebi:64258), C36H66NO13, charge 1, SMILES CC[C@H]1OC(=O)[C@H](C)[C@@H](O[C@H]2C[C@@](C)(O)[C@@H](O)[C@H](C)O2)[C@H](C)[C@@H](O[C@@H]2O[C@H](C)C[C@H]([NH+](C)C)[C@H]2O)[C@](C)(O)C[C@@H](C)C(=O)[C@H](C)[C@@H](O)[C@]1(C)O

The same reaction in each source database:
- KEGG: Erythromycin C + dTDP-L-megosamine <=> Megalomicin A + dTDP
- MetaCyc: erythromycin C + dTDP-beta-L-megosamine => megalomicin A + dTDP + H+
- ModelSEED: Erythromycin C + dTDP-L-megosamine = dTDP + Megalomicin A

Names: MegDI; R06506
EC numbers: 2.4.1
Source identifiers: KEGG R06506, MetaCyc RXN-13661, ModelSEED rxn04367
MetaNetX MNXR149602
